cyb5a (ZFIN:ZDB-GENE-040426-2148)
Organism: Danio rerio
Type: Gene Ontology causal activity model

Annotated activities:
- cyb5a has heme binding [PMID 31257865]
- cyb5a acts causally upstream of or within cellular response to xenobiotic stimulus [PMID 18618001]
- cyb5a has oxidoreductase activity [PMID 31257865]